Organism: Homo sapiens

Complexes listed under this subunit:
- Glycosylphosphatidylinsitol ethanolamine-phosphate transferase II complex: PIGF, [this subunit] [ComplexPortal, KEGG-MEDICUS; PMID 32156170, 14755292, 29484956]

Subunit: PIGG